Pathway figure: Immune mechanism of CRC
Paper: Microbial metabolic profiling reshapes NF-κB-mediated immune metabolic network: a new mechanism for CRC development. Li-Zhi Hu, et al. J Transl Med. 2026;24(NA). PMC12905939, F1
Candidate Homo sapiens genes, from OCR of the figure and alias matching: TNF, STAT3, ENTPD1, NT5E, MMP1, CDH1, CTNNB1, IL33, MTOR

Caption: The immune mechanism of CRC. A: Dysregulation of interferon system and adenosine-mediated immunosuppression promote CRC progression. B: The NF-κB-JNK signaling axis and PD-L1 regulatory network collectively drive CRC immune escape. C: The interaction of Wnt-MAPK-PI3 K pathway and tumor microenvironment fibrosis collectively promote CRC progression
